L-proline biosynthesis III (from L-ornithine) (MetaCyc pathway; reactions matched in BKMS-react)

1. L-proline + NADP+ = 1-pyrroline-5-carboxylate + NADPH + H+
   enzyme: pyrroline-5-carboxylate reductase (EC 1.5.1.2) [Homo sapiens PYCR1, PYCR2, PYCR3; Mus musculus Pycr1, Pycr2, Pycr3; Saccharomyces cerevisiae S288C PRO3; Escherichia coli K-12 proC; Arabidopsis thaliana PROC1; Bacillus subtilis subsp. subtilis str. 168 proH, proI, proG]
   note: NADH (see R01248); natural substrates
   ids: KEGG R01251; MetaCyc PYRROLINECARBREDUCT-RXN; SABIO-RK 1470; BRENDA BR36895
2. L-proline + NAD+ = 1-pyrroline-5-carboxylate + NADH + H+
   enzyme: L-glutamate gamma-semialdehyde dehydrogenase (EC 1.2.1.88) [Homo sapiens ALDH4A1; Mus musculus Aldh4a1; Saccharomyces cerevisiae S288C PUT2; Escherichia coli K-12 putA; Arabidopsis thaliana ALDH12A1; Bacillus subtilis subsp. subtilis str. 168 putC, rocA]; pyrroline-5-carboxylate reductase (EC 1.5.1.2) [Homo sapiens PYCR1, PYCR2, PYCR3; Mus musculus Pycr1, Pycr2, Pycr3; Saccharomyces cerevisiae S288C PRO3; Escherichia coli K-12 proC; Arabidopsis thaliana PROC1; Bacillus subtilis subsp. subtilis str. 168 proH, proI, proG]; methylenetetrahydrofolate reductase [NAD(P)H] (EC 1.5.1.20) [Saccharomyces cerevisiae S288C MET12; Bacillus subtilis subsp. subtilis str. 168 yitJ]; proline dehydrogenase (EC 1.5.5.2) [Homo sapiens PRODH2, PRODH; Mus musculus Prodh2, Prodh; Saccharomyces cerevisiae S288C PUT1; Escherichia coli K-12 putA; Arabidopsis thaliana POX1, POX2; Bacillus subtilis subsp. subtilis str. 168 fadM, putB]
   note: NADPH (see R01251); natural substrates
   ids: KEGG R01248; MetaCyc PYRROLINECARBREDUCT-RXN_WOP; SABIO-RK 1468; BRENDA BR36895_WOP,BS439688
3. L-glutamate 5-semialdehyde = (S)-1-pyrroline-5-carboxylate + H+ + H2O
   enzyme: no enzyme assigned; spontaneous reaction (EC 0.0.0.0)
   note: non enzymatic; natural substrates
   ids: KEGG R03314; MetaCyc SPONTPRO-RXN; BRENDA BR52883
4. L-ornithine + 2-oxoglutarate = L-glutamate + (S)-2-amino-5-oxopentanoate
   enzyme: acetylornithine transaminase (EC 2.6.1.11) [Saccharomyces cerevisiae S288C ARG8; Escherichia coli K-12 argD; Arabidopsis thaliana WIN1; Bacillus subtilis subsp. subtilis str. 168 argD]; ornithine aminotransferase (EC 2.6.1.13) [Homo sapiens OAT; Mus musculus Oat; Saccharomyces cerevisiae S288C CAR2; Arabidopsis thaliana DELTA-OAT; Bacillus subtilis subsp. subtilis str. 168 rocD]; 4-aminobutyrate-2-oxoglutarate transaminase (EC 2.6.1.19) [Homo sapiens ABAT; Mus musculus Abat; Saccharomyces cerevisiae S288C UGA1; Escherichia coli K-12 gabT, puuE; Bacillus subtilis subsp. subtilis str. 168 gabT]; succinylornithine transaminase (EC 2.6.1.81) [Escherichia coli K-12 astC]
   note: natural substrates
   ids: KEGG R00667; MetaCyc ORNITHINE-GLU-AMINOTRANSFERASE-RXN; SABIO-RK 1047; BRENDA BS380017
Gene names in square brackets are Swiss-Prot proteins with that EC number.